Drug: Dihydrocodeine phosphate (JP18)
KEGG drug D01481
Also called: Dihydro (TN)

[Properties]
- Formula: C18H23NO3. H3PO4
- Exact mass: 399.1447
- Mol weight: 399.37

[Efficacy]
- Antitussive, Narcotic, Opioid receptor agonist

[Targets]
- OPRM1

[Pathways of the targets]
- Neuroactive ligand-receptor interaction (hsa04080)

[Metabolism]
- Enzyme: UGT2B7, UGT2B4; CYP3A4, CYP2D6

[Class]
- Neuropsychiatric agent
- DG01564  Opioid receptor agonist
- DG01563  mu-Opioid receptor agonist
- Analgesic
- DG01984  Opioid analgesics
- Metabolizing enzyme substrate
- DG01644  CYP2D6 substrate
- DG01633  CYP3A/CYP3A4 substrate
- DG02913  CYP3A4 substrate
- DG02924  UGT substrate
- DG03189  UGT2B4 substrate
- DG03190  UGT2B7 substrate

[Classification]
- Anatomical Therapeutic Chemical (ATC) classification > N NERVOUS SYSTEM > N02 ANALGESICS > N02A OPIOIDS > N02AA Natural opium alkaloids > N02AA08 Dihydrocodeine
- Therapeutic category of drugs in Japan > 2  Agents affecting individual organs > 22  Respiratory organ agents > 224  Antitussives and expectorants > 2242  Codeines
- Therapeutic category of drugs in Japan > 8  Narcotics > 81  Alkaloidal narcotics > 811  Opium alkaloids > 8115  Codeines
- Classification of Japanese OTC drugs > Agents for respiratory organs > 26 Antitussives and expectorants
- Risk category of Japanese OTC drugs > Designated second-class OTC drugs > Inorganic and organic chemicals > Dihydrocodeine
- Risk category of Japanese OTC drugs > Second-class OTC drugs > Inorganic and organic chemicals > Dihydrocodeine
- Drug groups > Neuropsychiatric agent > DG01564  Opioid receptor agonist > DG01563  mu-Opioid receptor agonist > DG00814  Dihydrocodeine
- Drug groups > Analgesic > DG01984  Opioid analgesics > DG00814  Dihydrocodeine
- Drug groups > Metabolizing enzyme substrate > DG01644  CYP2D6 substrate > DG00814  Dihydrocodeine
- Drug groups > Metabolizing enzyme substrate > DG01633  CYP3A/CYP3A4 substrate > DG02913  CYP3A4 substrate > DG00814  Dihydrocodeine
- Drug groups > Metabolizing enzyme substrate > DG02924  UGT substrate > DG03189  UGT2B4 substrate > DG00814  Dihydrocodeine
- Drug groups > Metabolizing enzyme substrate > DG02924  UGT substrate > DG03190  UGT2B7 substrate > DG00814  Dihydrocodeine
- Target-based classification of drugs > G Protein-coupled receptors > Rhodopsin family > Opioid > OPRM1
- Drugs listed in the Japanese Pharmacopoeia > Chemicals
- Drug metabolizing enzymes and transporters [br08309.html] > Drug metabolizing enzymes

[Comment]
- Opium alkaloid
- Therapeutic category: 2242 8115
- ATC code: N02AA08
- Chemical structure group: DG00814
- Product (DG00814): D01481<JP>
- Product (mixture): D04313<JP> D08695<JP>

[Cross-references]
- CAS: 24204-13-5
- PubChem: 7848544
- ChEBI: 31489
- LigandBox: D01481
- NIKKAJI: J264.706K
